EC 6.3.2.2: glutamate-cysteine ligase (BRENDA) (part 5 of 12)
Reaction: ATP + L-glutamate + L-cysteine = ADP + phosphate + gamma-L-glutamyl-L-cysteine
Subunits in Rattus norvegicus: dimer (1 * 75000 + 1 * 25000, nondenaturing PAGE in presence of 50 mM DTT) [Seelig 1985a]; dimer (1 * 73000 + 1 * 27700, PAGE in presence of 50 mM DTT) [Seelig 1984a, Huang 1993b]; the heavy subunit contains all of the structural requirements for enzymatic activity and also for feedback inhibition by glutathione [Seelig 1984a]; dimer (1 * 75000 + 1 * 25000, denaturing PAGE in presence of 50 mM DTT) [Seelig 1984b]; dimer (1 * 74000 + 1 * 24000, SDS-PAGE. One enzyme species of MW 100000 Da detected by SDS-PAGE after cross-linking with dimethylsuberimidate) [Sekura 1977]; unlike kidney enzyme, most of liver enzyme is in a reduced form which does not have disulfide linkage between heavy and light chain [Chang 1994]; x * 30548, calculation from nucleotide sequence [Huang 1993a]; the light subunit has a regulatory function affecting the affinity for Glu and GSH [Huang 1993b]; dimer (1 * 72600, heavy catalytic subunit, + 1 * 30600, light regulatory subunit, SDS-PAGE) [Griffith 1999]; quarternary structure, the heavy subunit monomer may be essentially nonfunctional under physiological conditions [Griffith 1999]; dimer (heavy and light subunit) [Huber 2002]; dimer (1 * 73000, about, catalytic subunit, + 1 * 31000, about, regulatory subunit, SDS-PAGE) [Wild 2000]; the holoenzyme consists of a heavy catalytic and a light regulatory subunit, i.e. gamma-GCSh and gamma-GCSl [Wild 2000]; dimer [Yang 2002]; x * 73000, SDS-PAGE [Shukla 2000]; dimer (glutamatecysteine ligase is a heterodimer of a GCLC (GCL catalytic subunit) that possesses all of the enzymatic activity and a GCLM (GCL modifier subunit) that alters the Ki of GCLC for GSH. Differential regulation of glutamatecysteine ligase subunit expression and increased holoenzyme formation in response to cysteine deprivation) [Lee 2006]; dimer (1 * 73000, about, GCLC, + 1 * 31000, about, GCLM) [Franklin 2008]; GCL is a heterodimeric protein composed of catalytic GCLC and modifier GCLM subunits that are expressed from different genes, the catalytic subunit GCLC contains the active site responsible for the ATP-dependent bond formation between the amino group of cysteine and the gamma-carboxyl group of glutamate, the modifier subunit GCLM through direct interaction with GCLC acts to increase the catalytic efficiency of GCLC. GCL subunit protein structures, overview. GCLM is quite sensitive to aggregation in vitro in the absence of GCLC [Franklin 2008]; the enzyme consists of a catalytic (GCLC) and a modifier (GCLM) subunit [Sikalidis 2014]
Subunits in Rattus norvegicus: heterodimer (enzyme GCL is a heterodimeric enzyme consisting of a catalytic subunit (GCLc) and a modulatory subunit (GCLm), which are encoded by two genes) [Ferguson 2016]
Molecular weight in Rattus norvegicus: 25000 Da (1 * 75000 + 1 * 25000, nondenaturing PAGE in presence of 50 mM DTT) [Seelig 1985a]; 75000 Da (1 * 75000 + 1 * 25000, nondenaturing PAGE in presence of 50 mM DTT) [Seelig 1985a]; 104000 Da [Seelig 1985b]; 27700 Da (1 * 73000 + 1 * 27700, PAGE in presence of 50 mM DTT) [Seelig 1984a, Huang 1993b]; 73000 Da (1 * 73000 + 1 * 27700, PAGE in presence of 50 mM DTT) [Seelig 1984a, Huang 1993b]; 25000 Da (1 * 75000 + 1 * 25000, denaturing PAGE in presence of 50 mM DTT) [Seelig 1984b]; 75000 Da (1 * 75000 + 1 * 25000, denaturing PAGE in presence of 50 mM DTT) [Seelig 1984b]; 24000 Da (1 * 74000 + 1 * 24000, SDS-PAGE. One enzyme species of MW 100000 Da detected by SDS-PAGE after cross-linking with dimethylsuberimidate) [Sekura 1977]; 74000 Da (1 * 74000 + 1 * 24000, SDS-PAGE. One enzyme species of MW 100000 Da detected by SDS-PAGE after cross-linking with dimethylsuberimidate) [Sekura 1977]; 30548 Da (x * 30548, calculation from nucleotide sequence) [Huang 1993a]; 30600 Da (1 * 72600, heavy catalytic subunit, + 1 * 30600, light regulatory subunit, SDS-PAGE) [Griffith 1999]; 72600 Da (1 * 72600, heavy catalytic subunit, + 1 * 30600, light regulatory subunit, SDS-PAGE) [Griffith 1999]; 100000 Da (kidney enzyme, native PAGE) [Griffith 1999]; 31000 Da (1 * 73000, about, catalytic subunit, + 1 * 31000, about, regulatory subunit, SDS-PAGE) [Wild 2000]; 73000 Da (1 * 73000, about, catalytic subunit, + 1 * 31000, about, regulatory subunit, SDS-PAGE) [Wild 2000]; 73000 Da (x * 73000, SDS-PAGE) [Shukla 2000]; 31000 Da (1 * 73000, about, GCLC, + 1 * 31000, about, GCLM) [Franklin 2008]; 73000 Da (1 * 73000, about, GCLC, + 1 * 31000, about, GCLM) [Franklin 2008]
pH optimum in Rattus norvegicus: 8-8.4 [Seelig 1985b, Orlowski 1971]; 7.7 [Davis 1973]; 8.2 (assay at) [Gegg 2002]; 8.6 [Chik 2005]
Temperature optimum in Rattus norvegicus: 37 °C (assay at) [Gegg 2002]
Stability in Rattus norvegicus: treatment with 50 mM DTT for more than 1 h at 4°C, leads to some loss of activity, which is partially reversible. Further treatment leads to irreversible loss of activity [Seelig 1985b]; enzyme is inactivated by freezing [Griffith 1999]; glycerol is required for enzyme stability during storage [Griffith 1999]; L-glutamate stabilizes the enzyme during purification [Griffith 1999]; L-glutamate stabilizes the enzyme during purification, [Griffith 1999]; Mn2+ destabilizes the enzyme during purification [Griffith 1999]
Storage in Rattus norvegicus: 4°C, stable for 6-10 weeks [Seelig 1985a]; 4°C, 10 mM imidazole buffer, pH 8.4, 50 mM DTT, irreversible loss of activity after 4 h [Seelig 1984a]; 50% loss of activity after 6-7 days, only 5% of activity remains after 1 month, substrates protect, almost complete reactivation by addition of 2-5 mM [Orlowski 1971]; 4°C, or in the frozen state, stable for 2 weeks [Davis 1973]; -20°C, purified enzyme, 25% glycerol, indefinitely stable [Griffith 1999]
Cloning in Rattus norvegicus: cDNA for heavy subunit expressed in Escherichia coli [Huang 1993b]; DNA sequence determination and analysis, heavy and light subunits, overexpression of catalytic subunit and holoenzyme in Escherichia coli BL21(DE3) [Griffith 1999]; genetic regulation involving AP-1, constitutive expression, overview [Wild 2000]; expression of both subunits in H4IIE cells via infection with adenovirus as a vector [Yang 2002]; genes GCLC and GCLM, expression analysis of the genes encoding both C and M subunits of GCL [Pereda 2008]; expression in 293 and H4IIE cell lines [Hosomi 2010]
Purification in Rattus norvegicus: recombinant enzyme [Huang 1993b]; from kidney, liver and erythrocytes, recombinant catalytic subunit and holoenzyme from Escherichia coli to homogeneity [Griffith 1999]; partially [Gegg 2002]
Application in Rattus norvegicus: medicine (the enzyme may be a key factor in the chemopreventive potential of coffee components kahweol and cafestol) [Huber 2002]; pharmacology (three days infection of GCSh-shRNA and CYP3A4 simultaneously with H4IIE cells decreases the intracellular GSH level by 50-60% without affecting the expression level of CYP3A4. Using this cell-based system sensitive to the cytotoxicity of reactive metabolites, drugs known for their hepatotoxicity are evaluated. Troglitazone, flutamide, and acetaminophen cause significant decreases of cell viability in CYP3A4/GCSh-shRNA group compared to the other groups such as GFP, CYP3A4, GFP/GCSh-shRNA, indicating that reactive metabolites produced by CYP3A4 and subsequently conjugated by GSH are involved in the cytotoxicity) [Hosomi 2010]; pharmacology (rat model of glutathione depletion using an adenovirus vector with short hairpin RNA against gamma-glutamylcysteine synthetase heavy chain subunit. In the acute 6 or 24 h or subacute 7 days toxicity tests, rats were administered the drugs once or once a day for a week, respectively. Plasma biochemical markers for hepatotoxicity were measured. The 6 and 24 h toxicity test of diclofenac, and the 24 h and 7 days toxicity tests of flutamide show significant serum alanine aminotransferase elevations. The 24 h toxicity test of flutamide shows a slight bilirubin elevation, and histological hepatotoxicity. The 7 days toxicity test of flutamide also demonstrates histological hepatotoxicity) [Morita 2009]; medicine (suitability of treatment of humans with exogenous enzyme gamma-GC to raise GSH levels by circumventing the age-related dysregulation of the rate-limiting step of GSH, providing promise for future research for the treatment of chronic oxidative stress-related diseases) [Ferguson 2016]
Names used in Rattus norvegicus: gamma-GCS [Griffith 1999, Gegg 2002, Shukla 2000]; gamma-Glutamylcysteine synthetase [Griffith 1999, Gegg 2002, Huber 2002, Huang 2000, Wild 2000, Shukla 2000, Kaufmann 2008]; GCS [Huber 2002, Huang 2000, Wild 2000, Kaufmann 2008]; GLCL [Wild 2000]; GCL [Yang 2002, Lee 2006, Wu 2008, Pereda 2008, Franklin 2008, Sikalidis 2014, Ferguson 2016]; glutamate cysteine ligase [Tsai-Turton 2005, Wu 2008, Pereda 2008, Franklin 2008, Ferguson 2016]; glutamatecysteine ligase [Lee 2006]; gamma-glutamylcysteine ligase [Chik 2005]; gamma-GC [Ferguson 2016]; GCLC [Ferguson 2016]; GCLM [Ferguson 2016]

Protein in Escherichia coli: enriched by recombinant DNA techniques in its content of gamma-glutamylcysteine synthetase, strain W, strain KM [Huang 1988]; studied in [Watanabe 1986, Kumagai 1982, Murata 1982, Katoh 1998, Hiratake 2002, Hibi 2004, Miyake 2009, Herschbach 2010]; wild-type and mutant enzyme His150Ala [Inoue 1993]; B [Hibi 2002]; gshA (P0A6W9) (strain W, strain B, strain KM) [Griffith 1999]; K12, strain W3110, gene gshI [Kwak 1998]; gshA (P0A6W9) [Kelly 2002, He 2015]; gene gshA [Kumar 2013]
Reaction and mechanism in Escherichia coli: ATP + L-glutamate + L-cysteine = ADP + phosphate + gamma-L-glutamyl-L-cysteine (no conserved cysteine residue in the active site) [Griffith 1999]; ATP + L-glutamate + L-cysteine = ADP + phosphate + gamma-L-glutamyl-L-cysteine (reaction mechanism) [Katoh 1998, Hiratake 2002, Kelly 2002]
Natural substrates and products in Escherichia coli: ATP + L-Glu + L-Cys -> ADP + phosphate + gamma-L-Glu-L-Cys (catalyzes the biosynthesis of the GSH precursor) [Hibi 2002]; ATP + L-Glu + L-Cys => ADP + phosphate + gamma-L-Glu-L-Cys (rate limiting and first step in glutathione biosynthesis, GSH metabolism, overview) [Griffith 1999]; ATP + L-Glu + L-Cys -> ADP + phosphate + gamma-L-Glu-L-Cys (first and rate-limiting step in the biosynthesis of glutathione) [Katoh 1998]; ATP + L-Glu + L-Cys -> ADP + phosphate + gamma-L-Glu-L-Cys (rate-limiting step in glutathione biosynthesis) [Kwak 1998]; ATP + L-Glu + L-Cys => ADP + phosphate + gamma-L-Glu-L-Cys (first and rate-limiting step in the GSH biosynthesis) [Kelly 2002]; ATP + L-glutamate + L-cysteine -> ADP + phosphate + gamma-L-glutamyl-L-cysteine (rate-limiting enzyme in glutathione biosynthesis, plays a central role in glutathione homeostasis) [Hibi 2004]; ATP + L-glutamate + L-cysteine -> ADP + phosphate + gamma-L-glutamyl-L-cysteine [Kumar 2013, He 2015]
Substrates and products in Escherichia coli: ATP + L-Glu + beta-chloro-L-Ala -> ADP + phosphate + gamma-L-Glu-L-beta-chloro-L-Ala (strain KM: 79% of the activity relative to L-Cys, strain W: 99% of the activity relative to L-Cys) [Huang 1988]; ATP + L-Glu + L-2-aminobutanoate -> ADP + phosphate + gamma-L-Glu-2-aminobutanoate (strain KM: 85% of the activity relative to L-Cys, strain W: 81% of the activity relative to L-Cys) [Huang 1988]; ATP + L-Glu + L-Cys -> ADP + phosphate + gamma-L-Glu-L-Cys [Huang 1988, Watanabe 1986, Kumagai 1982, Murata 1982, Inoue 1993, Hibi 2002, Katoh 1998, Kwak 1998]; ATP + L-Glu + L-Ser -> ADP + phosphate + gamma-L-Glu-L-Ser (strain KM: 18% of the activity relative to L-Cys, strain W: 13% of the activity relative to L-Cys) [Huang 1988]; ATP + L-Glu + S-methyl-L-Cys -> ADP + phosphate + gamma-L-Glu-S-methyl-L-Cys (strain KM: 70% of the activity relative to L-Cys, strain W: 70% of the activity relative to L-Cys) [Huang 1988]; ATP + L-Glu + D-Cys -> ADP + phosphate + gamma-L-Glu-D-Cys [Watanabe 1986]; ATP + L-Glu + L-2-aminobutanoate -> ADP + phosphate + gamma-L-Glu-2-aminobutanoate [Watanabe 1986, Kumagai 1982, Griffith 1999]; ATP + L-Glu + L-Ser -> ADP + phosphate + gamma-L-Glu-L-Ser [Kumagai 1982]; ATP + L-Glu + L-Cys => ADP + phosphate + gamma-L-Glu-L-Cys [Griffith 1999, Hiratake 2002, Kelly 2002]; substrate specificity [Griffith 1999]; ATP + alpha-ethyl-L-glutamate + L-alpha-aminobutyrate => ADP + phosphate + alpha-ethyl-L-glutamyl-L-alpha-aminobutyrate [Kelly 2002]; ATP + alpha-methyl-L-glutamate + L-alpha-aminobutyrate => ADP + phosphate + alpha-methyl-L-glutamyl-L-alpha-aminobutyrate [Kelly 2002]; ATP + D-Glu + L-alpha-aminobutyrate => ADP + phosphate + gamma-D-Glu-L-alpha-aminobutyrate [Kelly 2002]; ATP + L-Glu + allo-L-threonine => ADP + phosphate + gamma-L-Glu-allo-L-threonine [Kelly 2002]; ATP + L-Glu + beta-amino-iso-butyrate => ADP + phosphate + gamma-L-Glu-beta-amino-iso-butyrate [Kelly 2002]; ATP + L-Glu + beta-chloro-L-alanine => ADP + phosphate + gamma-L-Glu-beta-chloro-L-alanine [Kelly 2002]; ATP + L-Glu + beta-cyano-L-alanine => ADP + phosphate + gamma-L-Glu-beta-cyano-L-alanine [Kelly 2002]; ATP + L-Glu + Gly => ADP + phosphate + gamma-L-Glu-Gly [Kelly 2002]; ATP + L-Glu + L-alanine => ADP + phosphate + gamma-L-Glu-L-alanine [Kelly 2002]; ATP + L-Glu + L-alpha-aminobutyrate => ADP + phosphate + gamma-L-Glu-L-alpha-aminobutyrate [Kelly 2002]; ATP + L-Glu + L-C-allylglycine => ADP + phosphate + gamma-L-Glu-L-C-allylglycine [Kelly 2002]
Substrates and products in Escherichia coli: ATP + L-Glu + L-isoleucine => ADP + phosphate + gamma-L-Glu-L-isoleucine [Kelly 2002]; ATP + L-Glu + L-leucine => ADP + phosphate + gamma-L-Glu-L-leucine [Kelly 2002]; ATP + L-Glu + L-norleucine => ADP + phosphate + gamma-L-Glu-L-norleucine [Kelly 2002]; ATP + L-Glu + L-norvaline => ADP + phosphate + gamma-L-Glu-L-norvaline [Kelly 2002]; ATP + L-Glu + L-serine => ADP + phosphate + gamma-L-Glu-L-serine [Kelly 2002]; ATP + L-Glu + L-threonine => ADP + phosphate + gamma-L-Glu-L-threonine [Kelly 2002]; ATP + L-Glu + L-valine => ADP + phosphate + gamma-L-Glu-L-valine [Kelly 2002]; ATP + L-Glu + O-methyl-DL-serine => ADP + phosphate + gamma-L-Glu-O-methyl-DL-serine [Kelly 2002]; ATP + L-Glu + S-methyl-L-Cys => ADP + phosphate + gamma-L-Glu-L-S-methyl-Cys [Kelly 2002]; ATP + N-methyl-L-glutamate + L-alpha-aminobutyrate => ADP + phosphate + N-methyl-L-glutamyl-L-alpha-aminobutyrate [Kelly 2002]; substrate specificity, poor substrates are beta-glutamate, (R,S)-beta-methyl-DL-glutamate, (R,S)-gamma-methyl-glutamate, L-aspartate, and DL-alpha-aminoadipate [Kelly 2002]; ATP + L-Glu + butylamine -> ADP + phosphate + N-butyl-L-glutamine [Miyake 2009]; ATP + L-Glu + ethylamine -> ADP + phosphate + N-ethyl-L-glutamine [Miyake 2009]; ATP + L-Glu + methylamine -> ADP + phosphate + N-methyl-L-glutamine [Miyake 2009]; ATP + L-Glu + n-propylamine -> ADP + phosphate + N-propyl-L-glutamine [Miyake 2009]; enzyme is able to to combine glutamine and amines to form gamma-glutamylamides. The reaction rate depende on the length if the methylene chain of the amines in the following decreasing order: n-propylamine > butylamine > ethylamine > methylamine [Miyake 2009]
Cofactors in Escherichia coli: ATP [Hibi 2002, Griffith 1999, Kwak 1998, Kelly 2002, Kumar 2013, He 2015]; ATP (dependent on) [Katoh 1998]; ATP (required as MgATP2-) [Hiratake 2002]
Metals and ions in Escherichia coli: Mg2+ (divalent metal ion required, especially Mg2+, optimal concentration depending on ATP concentration) [Watanabe 1986]; Mg2+ [Kumagai 1982]; Mg2+ (required as MgATP2-) [Hiratake 2002]; Cu2+ (2 divalent metal ions per enzyme molecule are bound, can be replaced by Mn2+ and Mg2+, binding mechanism and kinetics, overview) [Kelly 2002]; Mg2+ (2 divalent metal ions per enzyme molecule are bound, Mg2+ sharpens the substrate specificity, increases the resistance to L-buthionine-S,R-sulfoximine, can be replaced by Mn2+ and Cu2+, binding mechanism and kinetics, overview) [Kelly 2002]; Mn2+ (2 divalent metal ions per enzyme molecule are bound, Mg2+ broadens the substrate specificity, decreases the resistance to L-buthionine-S,R-sulfoximine, can be replaced by Mg2+ and Cu2+, binding mechanism and kinetics, overview) [Kelly 2002]; Mg2+ (required) [Kumar 2013, He 2015]
Inhibitors (-) in Escherichia coli: 4-Methylene glutamate (no inhibition) [Huang 1988]; buthionine sulfoximine (only in presence of ATP) [Huang 1988]; cystamine (no inhibition) [Huang 1988]; glutathione (feed-back inhibition) [Huang 1988]; S-sulfocysteine (no inhibition) [Huang 1988]; S-sulfohomocysteine (no inhibition) [Huang 1988]; cystamine [Watanabe 1986]; cysteamine [Watanabe 1986]; glutathione (feed-back inhibition; GSH inhibits, GSSG has no inhibitory effect) [Watanabe 1986]; Hg2+ [Watanabe 1986]; iodoacetamide [Watanabe 1986]; NEM [Watanabe 1986]; PCMB [Watanabe 1986]; Thiocholine disulfide [Watanabe 1986]; GSH (feedback inhibition) [Griffith 1999]; L-buthionine-R-sulfoximine [Griffith 1999]; L-buthionine-S-sulfoximine (strong inhibition) [Griffith 1999]; no inhibition by cysteamine or slowly at high concentration [Griffith 1999]; L-glutamic acid gamma-monohydroxamate (ATP-dependent irreversible inactivation, loss of 90% activity within 3 days, inactivation mechanism, no inactivation occurs in absence of ATP or with AMP-PNP) [Katoh 1998]; no inacivationwith ATP alone or with L-aspartic acid gamma-monohydroxamate [Katoh 1998]; (2S)-2-amino-4-[(2R,S)-2-carboxy-3-hydroxypropyl-(R,S)-sulfonimidoyl]butanoic acid (slow-binding, irreversible inactivation, ATP-dependent, a N-phosphorylated reaction intermediate is tightly bound to the enzyme, mechanism-based) [Hiratake 2002]; (2S)-2-amino-4-[(2R,S)-2-carboxy-3-phenylpropyl-(R,S)-sulfonimidoyl]butanoic acid (weak, reversible inhibition) [Hiratake 2002]; (2S)-2-amino-4-[(2R,S)-2-carboxybutyl-(R,S)-sulfonimidoyl]butanoic acid (slow-binding, irreversible inactivation, ATP-dependent, a N-phosphorylated reaction intermediate is tightly bound to the enzyme, mechanism-based) [Hiratake 2002]; (2S)-2-amino-4-[(2R,S)-2-carboxyhexyl-(R,S)-sulfonimidoyl]butanoic acid (slow-binding, irreversible inactivation, ATP-dependent, a N-phosphorylated reaction intermediate is tightly bound to the enzyme, mechanism-based) [Hiratake 2002]; (2S)-2-amino-4-[(2R,S)-2-carboxyoctyl-(R,S)-sulfonimidoyl]butanoic acid (weak, reversible inhibition) [Hiratake 2002]; (2S)-2-amino-4-[(2R,S)-2-carboxypropyl-(R,S)-sulfonimidoyl]butanoic acid (slow-binding, irreversible inactivation, ATP-dependent, a N-phosphorylated reaction intermediate is tightly bound to the enzyme, mechanism-based) [Hiratake 2002]; (2S)-2-amino-4-[2-carboxyethyl-(R,S)-sulfonimidoyl]butanoic acid (slow-binding, irreversible inactivation, ATP-dependent, a N-phosphorylated reaction intermediate is tightly bound to the enzyme, mechanism-based) [Hiratake 2002]
Inhibitors (-) in Escherichia coli: L-buthionine-SR-sulfoximine (irreversible inactivation, ATP-dependent, a N-phosphorylated reaction intermediate is tightly bound to the enzyme, mechanism-based) [Hiratake 2002]; the inhibition mode and potency of the different sulfoximines is highly dependent on the stereochemistry at the sulfoximine sulfur atom, overview [Hiratake 2002]; GSH (reduced, feedback inhibition of wild-type and mutants) [Kwak 1998]; L-buthionine-S-sulfoximine (mechanism-based inhibitor, in contrary to the mammalian enzyme form, the Escherichia coli enzyme is inhibited more weakly and slowly in presence of Mg2+, replacement of the metal by Mn2+ leads to increased binding affinity and inactivation rate) [Kelly 2002]; no inhibition by L-buthionine-R-sulfoximine [Kelly 2002]
Ki in Escherichia coli: 2 mM for GSH (about, strain B) [Griffith 1999]; 4 mM for GSH (about, strain KM) [Griffith 1999]; inhibition kinetics [Hiratake 2002, Kelly 2002]; 0.0000099 mM for (2S)-2-amino-4-[(2R,S)-2-carboxybutyl-(R,S)-sulfonimidoyl]butanoic acid (pH 7.5, 37°C) [Hiratake 2002]; 0.00059 mM for (2S)-2-amino-4-[(2R,S)-2-carboxybutyl-(R,S)-sulfonimidoyl]butanoic acid (pH 7.5, 37°C) [Hiratake 2002]; 0.0014 mM for (2S)-2-amino-4-[(2R,S)-2-carboxypropyl-(R,S)-sulfonimidoyl]butanoic acid (pH 7.5, 37°C) [Hiratake 2002]; 0.0089 mM for (2S)-2-amino-4-[(2R,S)-2-carboxy-3-hydroxypropyl-(R,S)-sulfonimidoyl]butanoic acid (pH 7.5, 37°C) [Hiratake 2002]; 0.023 mM for (2S)-2-amino-4-[(2R,S)-2-carboxyhexyl-(R,S)-sulfonimidoyl]butanoic acid (pH 7.5, 37°C) [Hiratake 2002]; 0.049 mM for L-buthionine-SR-sulfoximine (pH 7.5, 37°C) [Hiratake 2002]; 0.053 mM for (2S)-2-amino-4-[2-carboxyethyl-(R,S)-sulfonimidoyl]butanoic acid (pH 7.5, 37°C) [Hiratake 2002]; 3.9 mM for (2S)-2-amino-4-[(2R,S)-2-carboxyoctyl-(R,S)-sulfonimidoyl]butanoic acid (pH 7.5, 37°C) [Hiratake 2002]; 9.2 mM for (2S)-2-amino-4-[(2R,S)-2-carboxy-3-phenylpropyl-(R,S)-sulfonimidoyl]butanoic acid (pH 7.5, 37°C) [Hiratake 2002]
KM in Escherichia coli: 0.1 mM for L-Cys (strain W) [Huang 1988]; 0.2 mM for L-Cys (strain KM) [Huang 1988]; 0.7 mM for L-Glu (strain W) [Huang 1988]; 1.3 mM for L-2-aminobutanoate (strain W) [Huang 1988]; 1.4 mM for L-2-aminobutanoate (strain KM) [Huang 1988]; 1.7 mM for L-Glu (strain KM) [Huang 1988]; 0.01 mM for ATP [Watanabe 1986]; 0.09 mM for L-Cys [Watanabe 1986]; 0.5 mM for L-Glu [Watanabe 1986]; 0.09 mM for L-cysteine (strain B) [Griffith 1999]; 0.1 mM for L-cysteine (strain W) [Griffith 1999]; 0.1 mM for ATP (strain B) [Griffith 1999]; 0.2 mM for L-cysteine (strain KM) [Griffith 1999]; 0.5 mM for L-glutamate (strain B) [Griffith 1999]; 0.7 mM for L-glutamate (strain W) [Griffith 1999]; 1.3 mM for L-alpha-aminobutyrate [Griffith 1999]; 1.7 mM for L-glutamate (strain KM) [Griffith 1999]; Km values for diverse substrates in presence of Mg2+, or Mn2+, or both, kinetics [Kelly 2002]; 0.0001 mM for L-cysteine (pH 8.0, 25°C, wild-type enzyme) [Kumar 2013]; 0.0001 mM for ATP (pH 8.0, 25°C, mutant C106S,C164S,C205S,C223S,C357S,C433S,C439S) [Kumar 2013]; 0.0001 mM for L-cysteine (pH 8.0, 25°C, mutant C106S,C164S,C205S,C223S,C357S,C433S,C439S, in presence of DTT) [Kumar 2013]; 0.00011 mM for L-cysteine (pH 8.0, 25°C, mutant C106S,C164S,C205S,C223S,C357S,C433S,C439S) [Kumar 2013]; 0.00011 mM for L-cysteine (pH 8.0, 25°C, mutant C106S/C164S/C205S/C223S/C357S/C372S/C395S/C433S/C439S/S372C/S395Y) [Kumar 2013]; 0.00014 mM for ATP (pH 8.0, 25°C, wild-type enzyme) [Kumar 2013]; 0.00014 mM for L-cysteine (pH 8.0, 25°C, mutant C106S/C164S/C205S/C223S/C357S/C372S/C395S/C433S/C439S/R374Q/V375F) [Kumar 2013]; 0.00014 mM for L-cysteine (pH 8.0, 25°C, wild-type enzyme, in presence of DTT) [Kumar 2013]; 0.00016 mM for L-cysteine (pH 8.0, 25°C, mutant C106S/C164S/C205S/C223S/C357S/C372S/C395S/C433S/C439S/C372S/S395W) [Kumar 2013]; 0.00019 mM for ATP (pH 8.0, 25°C, mutant C106S/C164S/C205S/C223S/C357S/C372S/C395S/C433S/C439S/R374Q/V375F) [Kumar 2013]; 0.00024 mM for ATP (pH 8.0, 25°C, mutant C106S/C164S/C205S/C223S/C357S/C372S/C395S/C433S/C439S/C372S/S395W) [Kumar 2013]; 0.00025 mM for ATP (pH 8.0, 25°C, mutant C106S,C164S,C205S,C223S,C357S,C433S,C439S, in presence of DTT) [Kumar 2013]; 0.00046 mM for ATP (pH 8.0, 25°C, wild-type enzyme, in presence of DTT) [Kumar 2013]; 0.00053 mM for ATP (pH 8.0, 25°C, mutant C106S/C164S/C205S/C223S/C357S/C372S/C395S/C433S/C439S/S372C/S395Y) [Kumar 2013]; 0.0032 mM for L-glutamate (pH 8.0, 25°C, mutant C106S/C164S/C205S/C223S/C357S/C372S/C395S/C433S/C439S/S372C/S395Y) [Kumar 2013]
KM in Escherichia coli: 0.0039 mM for L-glutamate (pH 8.0, 25°C, wild-type enzyme) [Kumar 2013]; 0.004 mM for L-glutamate (pH 8.0, 25°C, mutant C106S,C164S,C205S,C223S,C357S,C433S,C439S) [Kumar 2013]; 0.004 mM for L-glutamate (pH 8.0, 25°C, mutant C106S/C164S/C205S/C223S/C357S/C372S/C395S/C433S/C439S/R374Q/V375F) [Kumar 2013]; 0.0041 mM for L-glutamate (pH 8.0, 25°C, mutant C106S/C164S/C205S/C223S/C357S/C372S/C395S/C433S/C439S/C372S/S395W) [Kumar 2013]; 0.0051 mM for L-glutamate (pH 8.0, 25°C, wild-type enzyme, in presence of DTT) [Kumar 2013]; 0.0053 mM for L-glutamate (pH 8.0, 25°C, mutant C106S,C164S,C205S,C223S,C357S,C433S,C439S, in presence of DTT) [Kumar 2013]
kcat in Escherichia coli: 21.9 s-1 for L-cysteine (pH 8.0, 25°C, mutant C106S/C164S/C205S/C223S/C357S/C372S/C395S/C433S/C439S/S372C/S395Y) [Kumar 2013]; 22.1 s-1 for L-glutamate (pH 8.0, 25°C, wild-type enzyme, in presence of DTT) [Kumar 2013]; 22.2 s-1 for L-cysteine (pH 8.0, 25°C, mutant C106S,C164S,C205S,C223S,C357S,C433S,C439S, in presence of DTT) [Kumar 2013]; 22.7 s-1 for L-glutamate (pH 8.0, 25°C, mutant C106S/C164S/C205S/C223S/C357S/C372S/C395S/C433S/C439S/S372C/S395Y) [Kumar 2013]; 23.8 s-1 for L-glutamate (pH 8.0, 25°C, mutant C106S,C164S,C205S,C223S,C357S,C433S,C439S, in presence of DTT) [Kumar 2013]; 24.2 s-1 for ATP (pH 8.0, 25°C, mutant C106S/C164S/C205S/C223S/C357S/C372S/C395S/C433S/C439S/S372C/S395Y) [Kumar 2013]; 24.2 s-1 for L-cysteine (pH 8.0, 25°C, wild-type enzyme, in presence of DTT) [Kumar 2013]; 27.2 s-1 for ATP (pH 8.0, 25°C, mutant C106S/C164S/C205S/C223S/C357S/C372S/C395S/C433S/C439S/R374Q/V375F) [Kumar 2013]; 28.7 s-1 for ATP (pH 8.0, 25°C, wild-type enzyme, in presence of DTT) [Kumar 2013]; 29.2 s-1 for L-cysteine (pH 8.0, 25°C, mutant C106S/C164S/C205S/C223S/C357S/C372S/C395S/C433S/C439S/R374Q/V375F) [Kumar 2013]; 30.1 s-1 for ATP (pH 8.0, 25°C, mutant C106S,C164S,C205S,C223S,C357S,C433S,C439S, in presence of DTT) [Kumar 2013]; 30.4 s-1 for L-glutamate (pH 8.0, 25°C, mutant C106S/C164S/C205S/C223S/C357S/C372S/C395S/C433S/C439S/R374Q/V375F) [Kumar 2013]; 30.5 s-1 for ATP (pH 8.0, 25°C, mutant C106S/C164S/C205S/C223S/C357S/C372S/C395S/C433S/C439S/C372S/S395W) [Kumar 2013]; 31.2 s-1 for L-glutamate (pH 8.0, 25°C, mutant C106S/C164S/C205S/C223S/C357S/C372S/C395S/C433S/C439S/C372S/S395W) [Kumar 2013]; 31.4 s-1 for L-glutamate (pH 8.0, 25°C, wild-type enzyme) [Kumar 2013]; 31.8 s-1 for L-cysteine (pH 8.0, 25°C, mutant C106S/C164S/C205S/C223S/C357S/C372S/C395S/C433S/C439S/C372S/S395W) [Kumar 2013]; 34 s-1 for L-glutamate (pH 8.0, 25°C, mutant C106S,C164S,C205S,C223S,C357S,C433S,C439S) [Kumar 2013]; 39.7 s-1 for ATP (pH 8.0, 25°C, mutant C106S,C164S,C205S,C223S,C357S,C433S,C439S) [Kumar 2013]; 39.7 s-1 for L-cysteine (pH 8.0, 25°C, mutant C106S,C164S,C205S,C223S,C357S,C433S,C439S) [Kumar 2013]; 46.6 s-1 for L-cysteine (pH 8.0, 25°C, wild-type enzyme) [Kumar 2013]; 46.9 s-1 for ATP (pH 8.0, 25°C, wild-type enzyme) [Kumar 2013]

References:
[Huang 1988] Huang, C.S.; Moore, W.R.; Meister, A. On the active site thiol of gamma-glutamylcysteine synthetase: relationship to catalysis, inhibition, and regulation (1988), Proc. Natl. Acad. Sci. USA, 85, 2464-2468.
[Watanabe 1986] Watanabe, K.; Murata, K.; Kimura, A. Purification and characterization of gamma-glutamylcysteine synthetase of Escherichia coli B (1986), Agric. Biol. Chem., 50, 1925-1930.
[Seelig 1985a] Seelig, G.F.; Meister.A. gamma-Glutamylcysteine synthetase from erythrocytes (1985), Methods Enzymol., 113, 390-392.
[Seelig 1985b] Seelig, G.F.; Meister, A. Glutathione biosynthesis: gamma-Glutamylcysteine synthetase from rat kidney (1985), Methods Enzymol., 113, 379-390.
[Seelig 1984a] Seelig, G.F.; Simondsen, R.P.; Meister, A. Reversible dissociation of gamma-glutamylcysteine synthetase into two subunits (1984), J. Biol. Chem., 259, 9345-9347.
[Seelig 1984b] Seelig, G.F.; Meister, A. gamma-Glutamylcysteine synthetase from erythrocytes (1984), Anal. Biochem., 141, 510-514.
[Kumagai 1982] Kumagai, H.; Nakayama, R.; Tochikura, T. gamma-Glutamylcysteine synthetase from Proteus mirabilis (1982), Agric. Biol. Chem., 46, 1301-1309.
[Murata 1982] Murata, K.; Kimura, A. Cloning of a gene responsible for the biosynthesis of glutathione in Escherichia coli B (1982), Appl. Environ. Microbiol., 44, 1444-1448.
[Sekura 1977] Sekura, R.; Meister, A. gamma-Glutamylcysteine synthetase. Further purification, half of the sites" reactivity, subunits, and specificity (1977), J. Biol. Chem., 252, 2599-2605.
[Orlowski 1971] Orlowski, M.; Meister, A. gamma-Glutamylcysteine synthetase (rat kidney) (1971), Methods Enzymol., 17B, 495-500.
[Davis 1973] Davis, J.S.; Balinsky, J.B.; Harington, J.S.; Shepherd, J.B. Assay, purification, properties and mechanism of action of gamma-glutamylcysteine synthetase from the liver of the rat and Xenopus laevis (1973), Biochem. J., 133, 667-678.
[Inoue 1993] Inoue, Y.; Iba, Y.; Yano, H.; Murata, K.; Kimura, A. Functional analysis of the gamma-glutamylcysteine synthetase of Escherichia coli B: effect of substitution of His-150 to Ala (1993), Appl. Microbiol. Biotechnol., 38, 473-477.
[Chang 1994] Chang, L.; Chang, C. Biochemical regulation of the activity of gamma-glutamylcysteine synthetase from rat liver and kidney by glutathione (1994), Biochem. Mol. Biol. Int., 32, 697-703.
[Huang 1993a] Huang, C.S.; Anderson, M.E.; Meister, A. Amino acid sequence and function of the light subunit of rat kidney gamma-glutamylcysteine synthetase (1993), J. Biol. Chem., 268, 20578-20583.
[Huang 1993b] Huang, C.S.; Chang, L.S.; Anderson, M.E.; Meister, A. Catalytic and regulatory properties of the heavy subunit of rat kidney gamma-glutamylcysteine synthetase (1993), J. Biol. Chem., 268, 19675-19680.
[Hibi 2002] Hibi, T.; Hisada, H.; Nakatsu, T.; Kato, H.; Oda, J. Escherichia coli B gamma-glutamylcysteine synthetase: modification, purification, crystallization and preliminary crystallographic analysis (2002), Acta Crystallogr. Sect. D, 58, 316-318.
[Griffith 1999] Griffith, O.W.; Mulcahy, R.T. The enzymes of glutathione synthesis: gamma-glutamylcysteine synthetase (1999), Adv. Enzymol. Relat. Areas Mol. Biol., 73, 209-267.
[Gegg 2002] Gegg, M.E.; Clark, J.B.; Heales, S.J.R. Determination of glutamate-cysteine ligase (gamma-glutamylcysteine synthetase) activity by high-performance liquid chromatography and electrochemical detection (2002), Anal. Biochem., 304, 26-32.
[Huber 2002] Huber, W.W.; Scharf, G.; Rossmanith, W.; Prustomersky, S.; Grasl-Kraupp, B.; Peter, B.; Turesky, R.J.; Schulte-Hermann, R. The coffee components kahweol and cafestol induce g-glutamylcysteine synthetase, the rate limiting enzyme of chemoprotective glutathione synthesis, in several organs of the rat (2002), Arch. Toxicol., 75, 685-694.
[Huang 2000] Huang, Z.A.; Yang, H.; Chen, C.; Zeng, Z.; Lu, S.C. Inducers of gamma-glutamylcysteine synthetase and their effects on glutathione synthetase expression (2000), Biochim. Biophys. Acta, 1493, 48-55.
[Katoh 1998] Katoh, M.; Hiratake, J.; Oda, J.i. ATP-dependent inactivation of Escherichia coli gamma-glutamylcysteine synthetase by L-glutamic acid gamma-monohydroxamate (1998), Biosci. Biotechnol. Biochem., 62, 1455-1457.
[Hiratake 2002] Hiratake, J.; Irie, T.; Tokutake, N.; Oda, J.i. Recognition of a cysteine substrate by E. coli gamma-glutamylcysteine synthetase probed by sulfoximine-based transition-state analogue inhibitors (2002), Biosci. Biotechnol. Biochem., 66, 1500-1514.
[Wild 2000] Wild, A.C.; Mulcahy, R.T. Regulation of gamma-glutamylcysteine synthetase subunit gene expression: insights into transcriptional control of antioxidant defenses (2000), Free Radic. Res., 32, 281-301.
[Kwak 1998] Kwak, J.H.; Nam, Y.S.; Lee, S.Y. Site-specific mutagenesis of the gshI gene for increasing the activity of gamma-glutamylcysteine synthetase in Escherichia coli K-12 (1998), J. Biochem. Mol. Biol., 31, 254-257.
[Yang 2002] Yang, H.; Zeng, Y.; Lee, T.D.; Yang, Y.; Ou, X.; Chen, L.; Haque, M.; Rippe, R.; Lu, S.C. Role of AP-1 in the coordinate induction of rat glutamate-cysteine ligase and glutathione synthetase by tert-butylhydroquinone (2002), J. Biol. Chem., 277, 35232-35239.
[Kelly 2002] Kelly, B.S.; Antholine, W.E.; Griffith, O.W. Escherichia coli gamma-glutamylcysteine synthetase. Two active site metal ions affect substrate and inhibitor binding (2002), J. Biol. Chem., 277, 50-58.
[Shukla 2000] Shukla, G.S.; Chiu, J.; Hart, B.A. Enhanced expression of pulmonary gamma-glutamylcysteine synthetase heavy subunit in rats exposed to cadmium aerosols (2000), Toxicol. Appl. Pharmacol., 163, 249-259.
[Tsai-Turton 2005] Tsai-Turton, M.; Luderer, U. Gonadotropin regulation of glutamate cysteine ligase catalytic and modifier subunit expression in rat ovary is subunit and follicle stage specific (2005), Am. J. Physiol., 289, E391-402.
[Lee 2006] Lee, J.I.; Kang, J.; Stipanuk, M.H. Differential regulation of glutamate-cysteine ligase subunit expression and increased holoenzyme formation in response to cysteine deprivation (2006), Biochem. J., 393, 181-190.
[Chik 2005] Chik, K.; Flourie, F.; Arab, K.; Steghens, J.P. Kinetic measurement by LC/MS of gamma-glutamylcysteine ligase activity (2005), J. Chromatogr. B, 827, 32-38.
[Hibi 2004] Hibi, T.; Nii, H.; Nakatsu, T.; Kimura, A.; Kato, H.; Hiratake, J.; Oda, J. Crystal structure of gamma-glutamylcysteine synthetase: insights into the mechanism of catalysis by a key enzyme for glutathione homeostasis (2004), Proc. Natl. Acad. Sci. USA, 101, 15052-15057.
[Wu 2008] Wu, H.; White, C.C.; Isanhart, J.P.; McBride, T.J.; Kavanagh, T.J.; Hooper, M.J. Optimization and application of glutamate cysteine ligase measurement in wildlife species (2008), Ecotoxicol. Environ. Saf., 72, 572-578.
[Pereda 2008] Pereda, J.; Escobar, J.; Sandoval, J.; Rodriguez, J.L.; Sabater, L.; Pallardo, F.V.; Torres, L.; Franco, L.; Vina, J.; Lopez-Rodas, G.; Sastre, J. Glutamate cysteine ligase up-regulation fails in necrotizing pancreatitis (2008), Free Radic. Biol. Med., 44, 1599-1609.
[Franklin 2008] Franklin, C.C.; Backos, D.S.; Mohar, I.; White, C.C.; Forman, H.J.; Kavanagh, T.J. Structure, function, and post-translational regulation of the catalytic and modifier subunits of glutamate cysteine ligase (2008), Mol. Aspects Med., 30, 86-98.
[Kaufmann 2008] Kaufmann, Y.; Todorova, V.K.; Luo, S.; Klimberg, V.S. Glutamine affects glutathione recycling enzymes in a DMBA-induced breast cancer model (2008), Nutr. Cancer, 60, 518-525.
[Miyake 2009] Miyake, K.; Kakita, S. A novel catalytic ability of gamma-glutamylcysteine synthetase of Escherichia coli and its application in theanine production (2009), Biosci. Biotechnol. Biochem., 73, 2677-2683.
[Herschbach 2010] Herschbach, C.; Rizzini, L.; Mult, S.; Hartmann, T.; Busch, F.; Peuke, A.D.; Kopriva, S.; Ensminger, I. Over-expression of bacterial gamma-glutamylcysteine synthetase (GSH1) in plastids affects photosynthesis, growth and sulphur metabolism in poplar (Populus tremula x Populus alba) dependent on the resulting gamma-glutamylcysteine and glutathione levels (2010), Plant Cell Environ., 33, 1138-1151.
[Hosomi 2010] Hosomi, H.; Akai, S.; Minami, K.; Yoshikawa, Y.; Fukami, T.; Nakajima, M.; Yokoi, T. An in vitro drug-induced hepatotoxicity screening system using CYP3A4-expressing and gamma-glutamylcysteine synthetase knockdown cells (2010), Toxicol. In Vitro, 24, 1032-1038.
[Morita 2009] Morita, M.; Akai, S.; Hosomi, H.; Tsuneyama, K.; Nakajima, M.; Yokoi, T. Drug-induced hepatotoxicity test using gamma-glutamylcysteine synthetase knockdown rat (2009), Toxicol. Lett., 189, 159-165.
[Sikalidis 2014] Sikalidis, A.K.; Mazor, K.M.; Lee, J.I.; Roman, H.B.; Hirschberger, L.L.; Stipanuk, M.H. Upregulation of capacity for glutathione synthesis in response to amino acid deprivation: regulation of glutamate-cysteine ligase subunits (2014), Amino Acids, 46, 1285-1296.
[Kumar 2013] Kumar, S.; Kasturia, N.; Sharma, A.; Datt, M.; Bachhawat, A.K. Redox-dependent stability of the gamma-glutamylcysteine synthetase enzyme of Escherichia coli: a novel means of redox regulation (2013), Biochem. J., 449, 783-794.
[Ferguson 2016] Ferguson, G.; Bridge, W. Glutamate cysteine ligase and the age-related decline in cellular glutathione the therapeutic potential of gamma-glutamylcysteine (2016), Arch. Biochem. Biophys., 593, 12-23 .
[He 2015] He, J.; Li, H.; Ma, C.; Zhang, Y.; Polle, A.; Rennenberg, H.; Cheng, X.; Luo, Z.B. Overexpression of bacterial gamma-glutamylcysteine synthetase mediates changes in cadmium influx, allocation and detoxification in poplar (2015), New Phytol., 205, 240-254 .